Two pore calcium channel protein 2 (gene TPCN2, UniProt Q8NHX9, HMDBP08069, locus 11q13.3); also called Voltage-dependent calcium channel protein TPC2

Organism: Homo sapiens
Location: Membrane; Multi-pass membrane protein (Potential)
General function: Involved in ion channel activity
Specific function: May function as one of the major voltage-gated Ca(2+) channel (VDCC) across the plasma membrane
Domains: Ion_trans (PF00520)

Associated metabolites:
Calcium

Gene Ontology:
Component: membrane; cell part
Function: transporter activity; transmembrane transporter activity; substrate-specific transmembrane transporter activity; ion transmembrane transporter activity; ion channel activity
Process: transport; transmembrane transport; establishment of localization; ion transport

References:
PMID 15489334, PMID 17974005, PMID 16554811, PMID 18488028